Organism: Homo sapiens

Receptors in cell-cell communication lists:
1. ATP7A (Copper-transporting ATPase 1): listed by MetaLinksDB; metabolite activation; score 737
2. ESR1 (Estrogen receptor): listed by MetaLinksDB; metabolite binding; score 969; metabolite activation
3. ESR2 (Estrogen receptor beta): listed by MetaLinksDB; metabolite binding; score 960; metabolite inhibition; metabolite activation
4. SLCO1B1 (Solute carrier organic anion transporter family member 1B1): listed by MetaLinksDB; metabolite inhibition

Ligand: Estrone sulfate